Caption: The biological process of lactylation. In the cytoplasm, glucose is transported into cells and is converted to pyruvate and methylglyoxal. On the one hand, pyruvate is converted into L-lactyl-CoA, which then acts as a direct substrate for K (L-la), transferring lactyl groups to lysine residues on histones through histone acetyltransferases such as p300. On the other hand, methylglyoxal is converted to lactoylglutathione, which then generates D (L-la) via nonenzymatic mechanism. Additionally, pyruvate can directly produce acetate through two distinct pathways: keto acid dehydrogenases and ROS-mediated pyruvate decarboxylation. Furthermore, acetate can be converted to acetyl-CoA through ACSS2
Paper: New insights into the roles of lactylation in cancer. Yajun Zhu, et al. Front Pharmacol. 2024;15(NA). PMC11534861, F1
Pathway figure: Biological process of lactylation
